Regulated entity: BAG1
Type: protein
Organism: Homo sapiens
Identifier: Q99933
Protein name: BAG family molecular chaperone regulator 1

Curated causal relations that act on it:
1. CTCFL (Transcriptional repressor CTCFL) increases the expression of BAG1 by transcriptional regulation.
  Evidence (PMID 18413740; Rattus norvegicus, Rat-1 cell): DNA methyltransferase 1 and 3B activate BAG-1 expression via recruitment of CTCFL/BORIS and modulation of promoter histone methylation
2. DNMT1 (DNA (cytosine-5)-methyltransferase 1) increases the expression of BAG1 by transcriptional regulation (indirect).
  Evidence (PMID 18413740; Homo sapiens): DNA methyltransferase 1 and 3B activate BAG-1 expression via recruitment of CTCFL/BORIS and modulation of promoter histone methylation
3. DNMT3B (DNA (cytosine-5)-methyltransferase 3B) increases the expression of BAG1 by transcriptional regulation (indirect).
  Evidence (PMID 18413740; Homo sapiens, HCT-116 cell): DNA methyltransferase 1 and 3B activate BAG-1 expression via recruitment of CTCFL/BORIS and modulation of promoter histone methylation